Complementation of Saccharomyces cerevisiae coq7 Mutants by Mitochondrial Targeting of the Escherichia coli UbiF Polypeptide
Complementation of Saccharomyces cerevisiae coq7 Mutants by Mitochondrial Targeting of the Escherichia coli UbiF Polypeptide. UyenPhuong C. Tran, et al. J Biol Chem. ;281(24):16401-16409. PMC3066048, FIGURE 1

There are nine identified Coq proteins in S. cerevisiae ascribed the following functions: Coq1, hexaprenyl-diphosphate synthase; Coq2, 4-hydroxybenzoate:hexaprenyl-diphosphate transferase; Coq3, O-methyltransferase; Coq5, C-methyltransferase; Coq6, potential flavin-dependent monooxygenase; and Coq7/CLK-1, putative di-iron hydroxylase catalyzing the last hydroxylase step. The function of Coq4, Coq8, and Coq9 are unknown. The number of isoprene units in the tail of Q is designated by n; n = 6 in S. cerevisiae, 9 in C. elegans, and 10 in Homo sapiens.

Possible Homo sapiens genes, matched automatically to the figure's text: COQ2, COQ3, COQ6, COQ5
